# beta-carotene,donor:oxygen oxidoreductase (echinenone-forming)
KEGG reaction R05345

Equation
beta-Carotene + 2 Reduced acceptor + 2 Oxygen <=> Echinenone + 2 Acceptor + 3 H2O

Compounds
* H2O (C00001, H2O)
* Oxygen (C00007, O2)
* Acceptor (C00028)
* Reduced acceptor (C00030)
* beta-Carotene (C02094, C40H56)
* Echinenone (C08592, C40H54O)

Substrate-product pairs
* beta-Carotene / Echinenone (RC01900)

Pathways
* Carotenoid biosynthesis (map00906)
* Metabolic pathways (map01100)
* Biosynthesis of secondary metabolites (map01110)

Modules
* Astaxanthin biosynthesis, beta-carotene => astaxanthin (M01044)

Enzymes
* beta-carotene 4-ketolase (EC 1.14.99.63)

Orthologs
* beta-carotene/zeaxanthin 4-ketolase (crtW, BKT, K09836)
* beta-carotene 4-ketolase/3-hydroxylase (CRTS, ASY, K23037)

Cross-references
* RHEA: 55663
